Automatic matches of the figure's words to Homo sapiens gene names (unchecked): CD80, CD86, CD83, APC, SRC

Caption: Effects of Fve-type FIPs on the immune system, adapted from Hsu et al. (). Fve-type could enhance expression of cell adhesion molecules and regulate secretion of cytokines and chemokines on APCs (including DCs and macrophage) and T cells, which could also contribute to APCs and T cell reaction. Fve-type FIPs could up-regulate IL-2, IFN-γ, LT, TNF-α, IL-10, IL-12, IL-22, TGF-β, and down-regulate IL-4, IL-5, IL-13, IL-17 in T cells, which may contribute to anti-allergic and anti-inflammatory effects in combination with IgE downregulation, eosinophil inhibition and IgG2a induction. Mechanistically, T cell cytokine production (IL-2 and IFN-γ) has been described in the down-left part, including activation of signaling pathway and Ca2+ flow.
Paper: Current Understanding of the Structure and Function of Fungal Immunomodulatory Proteins. Yusi Liu, et al. Front Nutr. 2020;7:132. PMC7461872, F3
Pathway figure: Fve-type FIPs on the immune system, adapted from Hsu et al
